UMP biosynthesis via de novo pathway in Listeria innocua serovar 6a (strain ATCC BAA-680 / CLIP 11262)

Class: Pyrimidine metabolism

Sub-pathway: (S)-dihydroorotate from bicarbonate
Step 1 of 3: Carbamoyl phosphate synthase small chain, gene carA (lin1950), UniProt Q92AH2, EC 6.3.5.5
  hydrogencarbonate + L-glutamine + 2 ATP + H2O = carbamoyl phosphate + L-glutamate + 2 ADP + phosphate + 2 H(+) [RHEA:18633]
  L-glutamine + H2O = L-glutamate + NH4(+) [RHEA:15889]
  Function: Small subunit of the glutamine-dependent carbamoyl phosphate synthetase (CPSase). CPSase catalyzes the formation of carbamoyl phosphate from the ammonia moiety of glutamine, carbonate, and phosphate donated by ATP, constituting the first step of 2 biosynthetic pathways, one leading to arginine and/or urea and the other to pyrimidine nucleotides. The small subunit (glutamine amidotransferase) binds and cleaves glutamine to supply the large subunit with the substrate ammonia.
  Evidence for the pathway: by sequence model
Step 1 of 3: Carbamoyl phosphate synthase large chain, gene carB (lin1949), UniProt Q92AH3, EC 6.3.4.16, 6.3.5.5
  hydrogencarbonate + L-glutamine + 2 ATP + H2O = carbamoyl phosphate + L-glutamate + 2 ADP + phosphate + 2 H(+) [RHEA:18633]
  hydrogencarbonate + NH4(+) + 2 ATP = carbamoyl phosphate + 2 ADP + phosphate + 2 H(+) [RHEA:18029]
  Cofactors: Mg(2+), Mn(2+)
  Function: Large subunit of the glutamine-dependent carbamoyl phosphate synthetase (CPSase). CPSase catalyzes the formation of carbamoyl phosphate from the ammonia moiety of glutamine, carbonate, and phosphate donated by ATP, constituting the first step of 2 biosynthetic pathways, one leading to arginine and/or urea and the other to pyrimidine nucleotides. The large subunit (synthetase) binds the substrates ammonia (free or transferred from glutamine from the small subunit), hydrogencarbonate and ATP and carries out an ATP-coupled ligase reaction, activating hydrogencarbonate by forming carboxy phosphate which reacts with ammonia to form carbamoyl phosphate.
  Evidence for the pathway: by sequence model
Step 2 of 3: Aspartate carbamoyltransferase catalytic subunit, gene pyrB (lin1952), UniProt Q92AH0, EC 2.1.3.2
  carbamoyl phosphate + L-aspartate = N-carbamoyl-L-aspartate + phosphate + H(+) [RHEA:20013]
  Evidence for the pathway: by sequence model
Step 3 of 3: Dihydroorotase, gene pyrC (lin1951), UniProt Q92AH1, EC 3.5.2.3
  (S)-dihydroorotate + H2O = N-carbamoyl-L-aspartate + H(+) [RHEA:24296]
  Cofactors: Zn(2+)
  Evidence for the pathway: by sequence model

Sub-pathway: orotate from (S)-dihydroorotate (NAD(+) route)
Step 1 of 1: Dihydroorotate dehydrogenase B (NAD(+)), catalytic subunit, gene pyrD (lin1947), UniProt Q92AH5, EC 1.3.1.14
  (S)-dihydroorotate + NAD(+) = orotate + NADH + H(+) [RHEA:13513]
  Cofactors: FMN
  Location: Cytoplasm
Step 1 of 1: Dihydroorotate dehydrogenase B (NAD(+)), electron transfer subunit, gene pyrK (lin1948), UniProt Q92AH4
  Cofactors: [2Fe-2S] cluster, FAD
  Function: Responsible for channeling the electrons from the oxidation of dihydroorotate from the FMN redox center in the PyrD type B subunit to the ultimate electron acceptor NAD(+).
  Evidence for the pathway: by sequence model

Sub-pathway: UMP from orotate
Step 1 of 2: Orotate phosphoribosyltransferase, gene pyrE (lin1945), UniProt Q92AH7, EC 2.4.2.10
  orotidine 5'-phosphate + diphosphate = orotate + 5-phospho-alpha-D-ribose 1-diphosphate [RHEA:10380]
  Cofactors: Mg(2+)
  Function: Catalyzes the transfer of a ribosyl phosphate group from 5-phosphoribose 1-diphosphate to orotate, leading to the formation of orotidine monophosphate (OMP).
  Evidence for the pathway: by sequence model
Step 2 of 2: Orotidine 5'-phosphate decarboxylase, gene pyrF (lin1946), UniProt Q92AH6, EC 4.1.1.23
  orotidine 5'-phosphate + H(+) = UMP + CO2 [RHEA:11596]
  Function: Catalyzes the decarboxylation of orotidine 5'-monophosphate (OMP) to uridine 5'-monophosphate (UMP).
  Evidence for the pathway: by sequence model
